TRNA-queuosine biosynthesis in Roseobacter denitrificans (strain ATCC 33942 / OCh 114) (Erythrobacter sp. (strain OCh 114)) (Roseobacter denitrificans)

Class: tRNA modification

Member: S-adenosylmethionine:tRNA ribosyltransferase-isomerase, gene queA (RD1_2998), UniProt Q164S6, EC 2.4.99.17
  7-aminomethyl-7-carbaguanosine(34) in tRNA + S-adenosyl-L-methionine = epoxyqueuosine(34) in tRNA + adenine + L-methionine + 2 H(+) [RHEA:32155]
  Location: Cytoplasm
  Function: Transfers and isomerizes the ribose moiety from AdoMet to the 7-aminomethyl group of 7-deazaguanine (preQ1-tRNA) to give epoxyqueuosine (oQ-tRNA).
  Evidence for the pathway: by sequence model
